# ATL1-ZFYVE27 complex

Organism: Homo sapiens
Source: CORUM
Cell line: HEK293T cells
Purification: coimmunoprecipitation
Reference: PMID 24668814

Protrudin is an integral membrane protein that regulates polarized vesicular trafficking in neurons. It possesses a hairpin domain and interacts with HSP-related proteins including myelin proteolipid protein 1 (SPG2), atlastin-1 (SPG3A), REEP1 (SPG31), REEP5 (similar to REEP1), Kif5A (SPG10), Kif5B, Kif5C, and reticulon 1, 3, and 4 (similar to reticulon 2, SPG12). Membrane topology analysis indicated that one of three hydrophobic segments of protrudin forms a hydrophobic hairpin domain similar to those of other SPG proteins. Protrudin was found to localize predominantly to the tubular endoplasmic reticulum (ER), and forced expression of protrudin promoted the formation and stabilization of the tubular ER network. Protrudin facilitates the interaction of Kif5 with Rab11, VAP family proteins, Surf4, and reticulon proteins, suggesting that it serves as an adaptor protein and that the protrudin-Kif5 complex contributes to the transport of these proteins in neurons.

Subunits (2):
- ZFYVE27 (zinc finger FYVE-type containing 27): Protrudin
- ATL1 (atlastin GTPase 1): Atlastin-1

Synonyms: ZFYVE27-Atlastin1 complex; SPG33-ATL1 complex; SPG3A-SPG33 complex
Functions: endoplasmic reticulum; vesicle-mediated transport; endoplasmic reticulum tubular network formation; endoplasmic reticulum tubular network maintenance
Disease: The protrudin gene (ZFYVE27) is mutated in a subset of individuals with hereditary spastic paraplegia (HSP), and protrudin is therefore also referred to as spastic paraplegia 33 (SPG33). It is suggested that protrudin contributes to the regulation of ER morphology and function, and that its deregulation by mutation is a causative defect in HSP.
